ZNF300 (zinc finger protein 300)
Homo sapiens, OmniPath curated transcription factor targets

Targets, with the resources that list them (5):
- MYC (MYC proto-oncogene, bHLH transcription factor): CollecTRI, DoRothEA, TRRUST; PMID 21777376
- CXCL8 (C-X-C motif chemokine ligand 8): CollecTRI, DoRothEA, TRRUST; PMID 21777376
- CDKN1A (cyclin dependent kinase inhibitor 1A): CollecTRI, DoRothEA, TRRUST; PMID 21777376
- IL6 (interleukin 6): CollecTRI, DoRothEA, TRRUST; PMID 21777376
- CDKN1B (cyclin dependent kinase inhibitor 1B): CollecTRI, DoRothEA, TRRUST; PMID 21777376
